SGK1: pathway-derived functional interactions
Reactome functional interaction network. Organism: Homo sapiens.

SGK1 acts on [activation] FOXO3.
SGK1 acts on [catalysis] CREB1, MDM2, RPS27A, SCNN1A, SCNN1B, SCNN1D, SCNN1G, SRF, UBA52, UBB, UBC.
SGK1 is acted on by [activation, catalysis] MAPKAP1, MLST8, MTOR, PDPK1, PRR5, RICTOR.
SGK1 is acted on by [activation] GRB14, HSP90AA1, INS, INSR, SRC, WNK1, WNK2, WNK3, WNK4.
SGK1 is acted on by [expression control] EP300, ETS1, JUNB, KAT2A, MYC, RAD21, TAL1.
SGK1 is functionally linked, without direction, to [same complex] NEDD4L, RAF1, TSC22D3, WWP1.